The Mitochondrial Inner/Outer Membrane Fusion (MMF) Family (TC 1.N.6)
============================================================

Transporter Classification Database family. Class 1: Channels/Pores; subclass 1.N: .

The Mitochondrial Inner/Outer Membrane Fusion (MMF) Family

The dynamic nature of mitochondria is critical for function. Chen and Chan (2010) have discussed the molecular basis of mitochondrial fusion, its protective role in neurodegeneration, and its importance in cellular function. The mammalian mitofusins Mfn1 and Mfn2, GTPases localized to the outer membrane, mediate outer-membrane fusion. OPA1, a GTPase associated with the inner membrane, mediates subsequent inner-membrane fusion. Mutations in Mfn2 or OPA1 cause neurodegenerative diseases. Mitochondrial fusion enables content mixing within a mitochondrial population, thereby preventing permanent loss of essential components. Cells with reduced mitochondrial fusion show a subpopulation of mitochondria that lack mtDNA nucleoids. Such mtDNA defects lead to respiration-deficient mitochondria, and their accumulation in neurons leads to impaired outgrowth of cellular processes and consequent neurodegeneration.

In yeast, three proteins are essential for mitochondrial fusion. Fzo1 and Mgm1 are conserved guanosine triphosphatases that reside in the outer and inner membranes, respectively. At each membrane, these conserved proteins are required for the distinct steps of membrane tethering and lipid mixing. The third essential component is Ugo1, an outer membrane protein with a region homologous to but distantly related to a region in the Mitochondrial Carrier (MC) family. Hoppins et al., 2009 showed that Ugo1 is a modified member of this family, containing three transmembrane domains and existing as a dimer, a structure that is critical for the fusion function of Ugo1. Their analyses of Ugo1 indicate that it is required for both outer and inner membrane fusion after membrane tethering, indicating that it operates at the lipid-mixing step of fusion. This role is distinct from the fusion dynamin-related proteins and thus demonstrates that at each membrane, a single fusion protein is not sufficient to drive the lipid-mixing step. Instead, this step requires a more complex assembly of proteins. The formation of a fusion pore has not yet been demonstrated (Hoppins and Nunnari, 2009). The Ugo1 protein is a member of the MC superfamily.

The fundamental function of the large GTPase dynamin-related protein (DRP) family is to regulate membrane dynamics in a variety of different cellular processes (Praefcke and McMahon, 2004). The canonical member of the DRP family, dynamin, and the mitochondrial division dynamin, Dnm1, have been the most extensively characterized, and each likely promotes membrane scission by the use of forces generated by GTPase cycle dependent self-assembly (Niemann et al., 2001; Hinshaw, 2000). Other members of the dynamin family are involved in different types of membrane remodeling events (Danino and Hinshaw, 2001). Two of these are Fzo1 and Mgm1, highly conserved mitochondrial DRPs in yeast that are essential for outer and inner mitochondrial fusion respectively. As proteins that mediate mitochondrial membrane fusion events, Fzo1 and Mgm1 represent a novel membrane remodeling function for DRPs (Hoppins et al., 2009).

Mitochondrial outer- and inner-membrane fusion events are coupled in vivo but separable and mechanistically distinct in vitro, indicating that separate fusion machines exist in each membrane. Outer-membrane fusion requires trans interactions of the dynamin-related GTPase Fzo1, GTP hydrolysis, and an intact inner-membrane proton gradient. Inner-membrane fusion also requires GTP hydrolysis but distinctly requires an inner-membrane electrical potential. The conserved intermembrane-space dynamin-related GTPase Mgm1 is required to tether and fuse mitochondrial inner membranes. Mgm1 also plays a role in inner-membrane dynamics, specifically in the maintenance of crista structures (Meeusen et al., 2006). Trans Mgm1 interactions on opposing inner membranes function similarly to tether and fuse inner membranes as well as maintain crista structures.

Mfn1 and Mfn2, in mammalian cells are required for mitochondrial fusion, Mfn1 and Mfn2 possess functional distinctions. For instance, the formation of tethered structures in vitro occurs more readily when mitochondria are isolated from cells overexpressing Mfn1 than Mfn2 (Ishihara et al. 2004). In addition, Mfn2 specifically has been shown to associate with Bax and Bak (TC#1.A.21), resulting in altered Mfn2 activity, indicating that the mitofusins possess unique functional characteristics. Lipidic holes may open on opposing bilayers as intermediates, and fusion in cardiac myocytes is coupled with outer mitochondrial membrane destabilization that is opportunistically employed during the mitochondrial permeability transition (Papanicolaou et al. 2012).

Mutations in Mfn2 (but not Mfn1) result in the neurological disorder Charcot-Marie-Tooth syndrome. These mutations can be complemented by the formation of Mfn1–Mfn2CMT2A hetero-oligomers but not homo-oligomers of Mfn2+–Mfn2CMT2A (Detmer and Chan, 2007). This suggests that within the Mfn1–Mfn2 hetero-oligomeric complex, each molecule is functionally distinct. This suggests that control of the expression levels of each protein likely represents the most basic form of regulation to alter mitochondrial dynamics in mammalian tissues. Indeed, the expression levels of Mfn1 and Mfn2 vary according to cell or tissue type as does the mitochondrial morphology (Eura et al. 2003).

Mgm1 in yeast is a highly conserved protein essential for mitochondrial fusion. The mammalian ortholog is OPA1, and mutations in this protein lead to the neurological disorder Dominant Optic Atrophy. Multiple isoforms of Mgm1 and OPA1 exist at steady state in yeast and mammalian cells respectively. While alternative splicing is uniquely involved in the generation of these isoforms in mammalian cells, generation of isoforms by proteolytic processing is common to both proteins.

While outer and inner membrane fusion events are separable in vitro, they are temporally linked in vivo, indicating that a mechanism exists to synchronize the outer and inner membrane fusion machines. Ugo1 is an essential fusion component. Sequence analysis of Ugo1 suggests that it may contain as many as six transmembrane domains (Belenkiy et al. 2000) but experimental evidence shows that the N-terminus faces the cytosol while the C-terminus is localized to the intermembrane space, requiring an odd number of transmembrane domains (Sesaki and Jensen, 2001).